Candidate Homo sapiens genes, from OCR of the figure and alias matching: KLRB1, LILRA2, PIBF1, ZNF668, IRGM, CD40, ALOX12, ALOX15, PLIN2, SOCS4

Caption: Top IPA generated network. The figure illustrates the graphical representation of the Ingenuity Pathway Analysis software. Each node contains comprehensive information on a gene's function, how that gene is regulated, its direct neighbours, and synonyms, Genes are represented as nodes and the biological relationship between two nodes is represented as an edge: dashed lines if relationship is indirect and continuous lines are for direct relationships. Nodes are displayed using various shapes that represent the functional class of the gene product (legend in the top left). The output of the IPA query is exploited for Biological Annotation from the IPA Knowledge Database. The top network found by IPA concerns cellular growth and proliferation and the humoral immune response. Six (grey nodes) among the ten input genes show more than one interaction (also indirect) in the network built by IPA.
Paper: Classification of dendritic cell phenotypes from gene expression data. Giacomo Tuana, et al. BMC Immunol. 2011;12:50-50. PMC3179938, Figure 3
Pathway figure: Top IPA generated network
